Organism: Salmonella typhi

Sub-pathway: glycolate from 2-phosphoglycolate
Step 1 of 1: Phosphoglycolate phosphatase, gene gph (STY4314), UniProt Q8Z202, EC 3.1.3.18
  2-phosphoglycolate + H2O = glycolate + phosphate [RHEA:14369]
  Cofactors: Mg(2+), chloride
  Evidence for the pathway: by sequence model

Pathway: glycolate biosynthesis (organic acid metabolism) in Salmonella typhi.
